Regulon: PhnR regulon
Organism: Vibrio vulnificus CMCP6
Source: RegPrecise 3
Regulator type: Transcription factor
Regulation mode: repressor
Size: 9 genes in 3 operons
Method: comparative genomics reconstruction; positions are relative to the first gene's start codon
Biological process: Phosphonate utilization; 2-aminoethylphosphonate utilization
Regulator family: GntR/Others
Regulator locus tag: VV21671
Regulog: PhnR - Vibrionales

Regulated operons:
- phnW-COG0160-phnX. Sites: ATTTTGGTCTGTACCAGTTG at -228 (score 5.4); TTTCTGGTGTAGACCAATTA at -30 (score 5). Genes: phnW (VV21664): 2-aminoethylphosphonate:pyruvate aminotransferase (EC 2.6.1.37); COG0160 (VV21663): 4-aminobutyrate aminotransferase and related aminotransferases; phnX (VV21662): 2-phosphonoacetaldehyde hydrolase (EC 3.11.1.1).
- phnT-phnU-phnR-VCA0599-VV21673. Site: AATTTGGTATATACCATTTG at -31 (score 5.9). Genes: phnT (VV21669): 2-aminoethylphosphonate ABC transporter, ATP-binding protein (TC 3.A.1.9.1); phnU (VV21670): 2-aminoethylphosphonate ABC transporter, permease protein I (TC 3.A.1.9.; phnR (VV21671): 2-aminoethylphosphonate utilization regulator, GntR family; VCA0599 (VV21672): Permease of the drug/metabolite transporter (DMT) superfamily; VV21673: Glycine/D-amino acid oxidase.
- phnS. Sites: TAATTGGTCTACACCAGAAA at -246 (score 5); CAACTGGTACAGACCAAAAT at -48 (score 5.4). Genes: phnS (VV21665): 2-aminoethylphosphonate ABC transporter, periplasmic binding component (TC 3.A.1.9.1).
